MNXR132804: beta-lactamase

Reaction: cloxacillin + H2O = Substituted beta-amino acid
Not balanced or not checked.
Compounds:
- cloxacillin (MNXM154883; chebi:49566), C19H18ClN3O5S, charge 0, SMILES CC1=C(C(=O)N[C@@H]2C(=O)N3[C@@H]2SC(C)(C)[C@@H]3C(=O)O)C(C2=CC=CC=C2Cl)=NO1
- H2O (WATER; mnx:WATER), H2O, charge 0, SMILES [H]O[H]
- Substituted beta-amino acid (MNXM740674; sabiorkM:6865)
EC numbers: 3.5.2.6 (beta-lactamase)

The same reaction in each source database:
- SABIO-RK 6596: H2O + Cloxacillin = Substituted beta-amino acid
